RHEA:83199: (6Z)-hexadecenoate + ATP + CoA = (6Z)-hexadecenoyl-CoA + AMP + diphosphate

Left side:
- (6Z)-hexadecenoate [sapienate]: CHEBI:76197; formula C16H29O2, charge -1; SMILES CCCCCCCCC/C=C\CCCCC(=O)[O-]
- ATP [ATP(4−)]: CHEBI:30616; formula C10H12N5O13P3, charge -4; SMILES Nc1ncnc2c1ncn2[C@@H]1O[C@H](COP(=O)([O-])OP(=O)([O-])OP(=O)([O-])[O-])[C@@H](O)[C@H]1O
- CoA [coenzyme A(4−)]: CHEBI:57287; formula C21H32N7O16P3S, charge -4; SMILES CC(C)(COP(=O)([O-])OP(=O)([O-])OC[C@H]1O[C@@H](n2cnc3c(N)ncnc32)[C@H](O)[C@@H]1OP(=O)([O-])[O-])[C@@H](O)C(=O)NCCC(=O)NCCS
Right side:
- (6Z)-hexadecenoyl-CoA [(6Z)-hexadecenoyl-CoA(4−)]: CHEBI:74339; formula C37H60N7O17P3S, charge -4; SMILES CCCCCCCCC/C=C\CCCCC(=O)SCCNC(=O)CCNC(=O)[C@H](O)C(C)(C)COP(=O)([O-])OP(=O)([O-])OC[C@H]1O[C@@H](n2cnc3c(N)ncnc32)[C@H](O)[C@@H]1OP(=O)([O-])[O-]
- AMP [adenosine 5'-monophosphate(2−)]: CHEBI:456215; formula C10H12N5O7P, charge -2; SMILES Nc1ncnc2c1ncn2[C@@H]1O[C@H](COP(=O)([O-])[O-])[C@@H](O)[C@H]1O
- diphosphate [diphosphate(3−)]: CHEBI:33019; formula HO7P2, charge -3; SMILES O=P([O-])([O-])OP(=O)([O-])O
Reaction SMILES (left to right): CCCCCCCCC/C=C\CCCCC(=O)[O-].NC1=NC=NC2=C1N=CN2[C@@H]1O[C@H](COP(=O)([O-])OP(=O)([O-])OP(=O)([O-])[O-])[C@@H](O)[C@H]1O.CC(C)(COP(=O)([O-])OP(=O)([O-])OC[C@H]1O[C@@H](N2C=NC3=C2N=CN=C3N)[C@H](O)[C@@H]1OP(=O)([O-])[O-])[C@@H](O)C(=O)NCCC(=O)NCCS>>CCCCCCCCC/C=C\CCCCC(=O)SCCNC(=O)CCNC(=O)[C@H](O)C(C)(C)COP(=O)([O-])OP(=O)([O-])OC[C@H]1O[C@@H](N2C=NC3=C2N=CN=C3N)[C@H](O)[C@@H]1OP(=O)([O-])[O-].NC1=NC=NC2=C1N=CN2[C@@H]1O[C@H](COP(=O)([O-])[O-])[C@@H](O)[C@H]1O.O=P([O-])([O-])OP(=O)([O-])O
Status: preliminary, chemically balanced.
Gene Ontology function: GO:0004467 long-chain fatty acid-CoA ligase activity
Comment: Inferred from experimental evidence in parent RHEA:15421.
Specific form of: a long-chain fatty acid + ATP + CoA = a long-chain fatty acyl-CoA + AMP + diphosphate (RHEA:15421)

Enzymes curated in Swiss-Prot (17 proteins, 7 organisms):
- Bos taurus (Bovine): ACSBG1, Long-chain-fatty-acid--CoA ligase ACSBG1 (Q2KHW5; physiological direction left-to-right; by similarity)
- Cavia porcellus (Guinea pig): ACSL1, Long-chain-fatty-acid--CoA ligase 1 (Q9JID6; physiological direction left-to-right; by similarity)
- Homo sapiens (Human): ACSL4, Long-chain-fatty-acid--CoA ligase 4 (O60488; physiological direction left-to-right; curator inference; PMID:21242590, PMID:24269233); ACSL3, Fatty acid CoA ligase Acsl3 (O95573; physiological direction left-to-right; by similarity); ACSL1, Long-chain-fatty-acid--CoA ligase 1 (P33121; physiological direction left-to-right; curator inference; PMID:21242590); ACSBG1, Long-chain-fatty-acid--CoA ligase ACSBG1 (Q96GR2; physiological direction left-to-right; curator inference; PMID:12975357); ACSL5, Long-chain-fatty-acid--CoA ligase 5 (Q9ULC5; physiological direction left-to-right; by similarity)
- Macaca fascicularis (Crab-eating macaque) (Cynomolgus monkey): ACSBG1, Long-chain-fatty-acid--CoA ligase ACSBG1 (Q4R4P9; physiological direction left-to-right; by similarity)
- Mus musculus (Mouse): Acsl1, Long-chain-fatty-acid--CoA ligase 1 (P41216; physiological direction left-to-right; curator inference; PMID:21245374); Acsl5, Long-chain-fatty-acid--CoA ligase 5 (Q8JZR0; physiological direction left-to-right; by similarity); Acsbg1, Long-chain-fatty-acid--CoA ligase ACSBG1 (Q99PU5; physiological direction left-to-right; by similarity); Acsl3, Fatty acid CoA ligase Acsl3 (Q9CZW4; physiological direction left-to-right; by similarity)
- Pongo abelii (Sumatran orangutan) (Pongo pygmaeus abelii): ACSL3, Fatty acid CoA ligase Acsl3 (Q5R668; physiological direction left-to-right; by similarity)
- Rattus norvegicus (Rat): Acsl5, Long-chain-fatty-acid--CoA ligase 5 (O88813; physiological direction left-to-right; curator inference; PMID:9722683); Acsl1, Long-chain-fatty-acid--CoA ligase 1 (P18163; physiological direction left-to-right; by similarity); Acsl3, Fatty acid CoA ligase Acsl3 (Q63151; physiological direction left-to-right; curator inference; PMID:8663269); Acsbg1, Long-chain-fatty-acid--CoA ligase ACSBG1 (Q924N5; physiological direction left-to-right; by similarity)
